3'-phosphoadenylyl-sulfate:heparan-sulfate-containing-L-iduronate-2-sulfate 3-sulfotransferase
KEGG reaction R13048

Equation
3'-Phosphoadenylyl sulfate + Heparan sulfate containing L-iduronate 2-sulfate <=> Adenosine 3',5'-bisphosphate + 3-O-Sulfated heparan sulfate containing L-iduronate 2-sulfate

Compounds
  3'-Phosphoadenylyl sulfate (C00053, C10H15N5O13P2S)
  Adenosine 3',5'-bisphosphate (C00054, C10H15N5O10P2)
  Heparan sulfate containing L-iduronate 2-sulfate (C22554)
  3-O-Sulfated heparan sulfate containing L-iduronate 2-sulfate (C22555, C12H18NO17S2R2(R1))

Substrate-product pairs
  3'-Phosphoadenylyl sulfate / Adenosine 3',5'-bisphosphate (RC00007)
  Heparan sulfate containing L-iduronate 2-sulfate / 3-O-Sulfated heparan sulfate containing L-iduronate 2-sulfate (RC00231)

Enzymes
  [heparan sulfate]-glucosamine 3-sulfotransferase 3 (EC 2.8.2.30)

Orthologs
  [heparan sulfate]-glucosamine 3-sulfotransferase 3 (HS3ST3, K07809): human HS3ST3B1, HS3ST3A1

References
  Shukla D et al. A novel role for 3-O-sulfated heparan sulfate in herpes simplex virus 1 entry. Cell 99:13-22 (1999) PMID:10520990
  Liu J et al. Heparan sulfate D-glucosaminyl 3-O-sulfotransferase-3A sulfates N-unsubstituted glucosamine residues. J Biol Chem 274:38155-62 (1999) PMID:10608887
